Reaction: N-terminal L-prolyl-L-prolyl-L-lysyl-[protein] + 2 S-adenosyl-L-methionine = N-terminal N,N-dimethyl-L-prolyl-L-prolyl-L-lysyl-[protein] + 2 S-adenosyl-L-homocysteine
Not balanced or not checked.
Compounds:
- N-terminal L-prolyl-L-prolyl-L-lysyl-[protein] (MNXM1090731; rheaG:13787)
- S-adenosyl-L-methionine (MNXM1363767; chebi:59789), C15H23N6O5S, charge 1, SMILES C[S+](CC[C@H]([NH3+])C(=O)[O-])C[C@H]1O[C@@H](N2C=NC3=C2N=CN=C3N)[C@H](O)[C@@H]1O
- N-terminal N,N-dimethyl-L-prolyl-L-prolyl-L-lysyl-[protein] (MNXM1090799; rheaG:13974)
- S-adenosyl-L-homocysteine (MNXM1102167; chebi:57856), C14H20N6O5S, charge 0, SMILES NC1=NC=NC2=C1N=CN2[C@@H]1O[C@H](CSCC[C@H]([NH3+])C(=O)[O-])[C@@H](O)[C@H]1O

The same reaction in each source database:
- Rhea: N-terminal L-prolyl-L-prolyl-L-lysyl-[protein] + 2 S-adenosyl-L-methionine = N-terminal N,N-dimethyl-L-prolyl-L-prolyl-L-lysyl-[protein] + 2 S-adenosyl-L-homocysteine + 2 H(+)

Names: protein N-terminal methyltransferase
EC numbers: 2.1.1.244 (protein N-terminal methyltransferase)
Source identifiers: Rhea 54736
MetaNetX MNXR170351
